Reaction: 3-Isochromanone = catechol
Not balanced or not checked.

The same reaction in each source database:
- KEGG: 3-Isochromanone <=> Catechol
- ModelSEED: 3-Isochromanone = Catechol

Names: R07803

Source identifiers: KEGG R07803, ModelSEED rxn07610
MetaNetX MNXR111388
